threitol
Homo sapiens, Comparative Toxicogenomics Database, MeSH C003460

Interactions in context:
- FMR1 5' UTR mutant form results in increased abundance of threitol (PMID 27385396)

Effects on cell and tissue processes:
- [shuanghuang shengbai affects carbohydrate metabolic process] which affects the abundance of threitol, in Lung, Cell Line, Tumor, Serum (PMID 36933457)
